Left side:
- L-glutamate [L-glutamate(1−)] (inside): CHEBI:29985; formula C5H8NO4, charge -1; SMILES [NH3+][C@@H](CCC(=O)[O-])C(=O)[O-]
- 2 x H(+) [hydron] (inside): CHEBI:15378; formula H, charge 1; SMILES [H+]
Right side:
- L-glutamate [L-glutamate(1−)] (outside): CHEBI:29985; formula C5H8NO4, charge -1; SMILES [NH3+][C@@H](CCC(=O)[O-])C(=O)[O-]
- 2 x H(+) [hydron] (outside): CHEBI:15378; formula H, charge 1; SMILES [H+]
Reaction SMILES (left to right): [NH3+][C@@H](CCC(=O)[O-])C(=O)[O-].[H+].[H+]>>[NH3+][C@@H](CCC(=O)[O-])C(=O)[O-].[H+].[H+]
Status: approved, transport across a membrane, chemically balanced.

Enzymes curated in Swiss-Prot (1 proteins, 1 organisms):
- Escherichia coli (strain K12): gltP, Glutamate/aspartate-proton symporter GltP (P21345; physiological direction right-to-left; curator inference; PMID:8596452)

Literature: PMID:2537813, PMID:1971622, PMID:8596452

These participants make up RHEA:29027: L-glutamate(in) + 2 H(+)(in) = L-glutamate(out) + 2 H(+)(out)
Cross-references: EcoCyc TRANS-RXN-162; MetaCyc TRANS-RXN-162
